MNXR151662: RXN-5961.c

Reaction: H(+) (MNXM1) + (6'R)-beta,epsilon-carotene (MNXM731660) + O2 (MNXM735438) + NADPH (MNXM738702) = NADP(+) (MNXM5) + zeinoxanthin (MNXM739741) + H2O (WATER)
Mass and charge balanced.
Compounds:
- H(+) (MNXM1; mnx:PROTON), H, charge 1, SMILES [H+]
- (6'R)-beta,epsilon-carotene (MNXM731660; chebi:35147), C40H56, charge 0, SMILES CC1=CCCC(C)(C)[C@H]1/C=C/C(C)=C/C=C/C(C)=C/C=C/C=C(C)/C=C/C=C(C)/C=C/C1=C(C)CCCC1(C)C
- O2 (MNXM735438; chebi:15379), O2, charge 0, SMILES O=O
- NADPH (MNXM738702; chebi:57783), C21H26N7O17P3, charge -4, SMILES NC(=O)C1=CN([C@@H]2O[C@H](COP(=O)([O-])OP(=O)([O-])OC[C@H]3O[C@@H](N4C=NC5=C4N=CN=C5N)[C@H](OP(=O)([O-])[O-])[C@@H]3O)[C@@H](O)[C@H]2O)C=CC1
- NADP(+) (MNXM5; chebi:58349), C21H25N7O17P3, charge -3, SMILES NC(=O)C1=CC=C[N+]([C@@H]2O[C@H](COP(=O)([O-])OP(=O)([O-])OC[C@H]3O[C@@H](N4C=NC5=C4N=CN=C5N)[C@H](OP(=O)([O-])[O-])[C@@H]3O)[C@@H](O)[C@H]2O)=C1
- zeinoxanthin (MNXM739741; chebi:65244), C40H56O, charge 0, SMILES CC1=CCCC(C)(C)[C@H]1/C=C/C(C)=C/C=C/C(C)=C/C=C/C=C(C)/C=C/C=C(C)/C=C/C1=C(C)C[C@@H](O)CC1(C)C
- H2O (WATER; mnx:WATER), H2O, charge 0, SMILES [H]O[H]
EC numbers: 1.14.13.129 (Transferred entry: 1.14.15.24); 1.14.99; 1.14.99.-

The same reaction in each source database:
- MetaCyc RXN-5961: H+ + alpha-carotene + NADPH + dioxygen => zeinoxanthin + NADP+ + H2O
- ModelSEED rxn24123 (RXN-5961.c): NADPH + O2 + H+ + alpha-Carotene = H2O + NADP + Zeinoxanthin
- ModelSEED rxn28313 (RXN-5961.d): NADPH + O2 + H+ + alpha-Carotene = H2O + NADP + Zeinoxanthin
- ModelSEED rxn38394 (RXN-5961.r): NADPH + O2 + H+ + alpha-Carotene = H2O + NADP + Zeinoxanthin
